MNXR112863: R09440

Reaction: gamma-Hydroxy-3-pyridinebutanoate = 1-(3-Pyridinyl)-1,4-butanediol
Not balanced or not checked.
Compounds:
- gamma-Hydroxy-3-pyridinebutanoate (MNXM6881; chebi:82573), C9H11NO3, charge 0, SMILES O=C(O)CCC(O)C1=CN=CC=C1
- 1-(3-Pyridinyl)-1,4-butanediol (MNXM9553; chebi:82576), C9H13NO2, charge 0, SMILES OCCCC(O)C1=CN=CC=C1

The same reaction in each source database:
- KEGG R09440: 1-(3-Pyridinyl)-1,4-butanediol <=> gamma-Hydroxy-3-pyridinebutanoate
- ModelSEED rxn16277 (R09440): 1-(3-Pyridinyl)-1,4-butanediol = gamma-Hydroxy-3-pyridinebutanoate
